Ech1, enoyl CoA hydratase 1, peroxisomal (Rattus norvegicus)

Lipid-related gene in the LIPID MAPS Proteome Database (LMP012709). Gene ID 64526. UniProt Q62651.

Synonyms: Pxel;
Map Location: 1q21
EC Number: 5.3.3.-
Summary: isomerase enzyme that may be involved with the ability of peroxisomes to oxidize long-chain faty acids [RGD, Feb 2006]
Function: Isomerization of 3-trans,5-cis-dienoyl-CoA to 2-trans,4- trans-dienoyl-CoA.
Pathway: Lipid metabolism; fatty acid beta-oxidation.
Similarity: Belongs to the enoyl-CoA hydratase/isomerase family
Subcellular Location: Mitochondrion. Peroxisome.
Subunit: Homohexamer
KEGG pathways: Peroxisome
GO function: isomerase activity (IEA); metal ion binding (IEA)
GO process: fatty acid beta-oxidation (IEA)
GO component: extracellular vesicular exosome (IEA); mitochondrion (IDA); peroxisome (IEA)
Domains: ClpP/crotonase-like domain; Crontonase, C-terminal; Crotonase_core_superfam; Enoyl-CoA hydratase/isomerase, conserved site